Pathway figure: Negative regulators of toll-like receptor-4 signaling pathway by Lactobacillus jensenii TL2937 in porcine intestinal epithelial cells and antigen presenting cells
Paper: Modulation of Intestinal TLR4-Inflammatory Signaling Pathways by Probiotic Microorganisms: Lessons Learned from Lactobacillus jensenii TL2937. Julio Villena, et al. Front Immunol. 2013;4:512. PMC3890654, F2
Candidate Homo sapiens genes, from OCR of the figure and alias matching: TLR2, SIGIRR, TLR4, CD14, MAL, TAB3, JUN, FOS, TNF
Candidate Mus musculus genes, from OCR of the figure and alias matching: Tlr2, Sigirr, Tlr4, Cd14, Mal, Tab3, Jun, Fos, Tnf

Caption: Modulation of negative regulators of toll-like receptor-4 signaling pathway by Lactobacillus jensenii TL2937 in porcine intestinal epithelial cells and antigen presenting cells.
